# Aspg (60 kDa lysophospholipase, O88202), Rattus norvegicus

Lipid metabolism enzyme curated in SwissLipids (SLP:000000623). Curated reactions: 14.

1. 1-hexadecanoyl-sn-glycero-3-phosphocholine + H2O => sn-glycerol 3-phosphate + hexadecanoate + H+ (RHEA:40436)
2. 2 1-hexadecanoyl-sn-glycero-3-phosphocholine => 1,2-dihexadecanoyl-sn-glycero-3-phosphocholine + choline alfoscerate (RHEA:40880)
3. 1-octadecanoyl-sn-glycero-3-phosphocholine + H2O => H+ + choline alfoscerate + octadecanoate (RHEA:40888)
4. 1-(9Z-octadecenoyl)-sn-glycero-3-phosphocholine + H2O => choline alfoscerate + H+ + (9Z)-octadecenoate (RHEA:40808)
5. 1-hexadecanoyl-sn-glycero-3-phosphoethanolamine + H2O => hexadecanoate + sn-glycero-3-phosphoethanolamine + H+ (RHEA:40892)
6. 1-(9Z-octadecenoyl)-sn-glycero-3-phosphoethanolamine + H2O => H+ + (9Z)-octadecenoate + sn-glycero-3-phosphoethanolamine (RHEA:40896)
7. H2O + L-asparagine => NH4+ + L-aspartate (RHEA:21017)
8. 1-hexadecanoyl-sn-glycero-3-phosphocholine + 1-hexadecanoyl-sn-glycero-3-phosphoethanolamine => 1,2-dihexadecanoyl-sn-glycero-3-phosphoethanolamine + choline alfoscerate (RHEA:40900)
9. H2O + 2-(5Z,8Z,11Z,14Z-eicosatetraenoyl)-sn-glycero-3-phosphocholine => (5Z,8Z,11Z,14Z)-eicosatetraenoate + H+ + choline alfoscerate (RHEA:40828)
10. H2O + 2-hexadecanoyl-sn-glycero-3-phosphocholine => H+ + choline alfoscerate + hexadecanoate (RHEA:40904)
11. 2 2-hexadecanoyl-sn-glycero-3-phosphocholine => 1,2-dihexadecanoyl-sn-glycero-3-phosphocholine + choline alfoscerate (RHEA:40908)
12. 1-(9Z-octadecenoyl)-2-acetyl-sn-glycero-3-phosphocholine + H2O => 2-acetyl-sn-glycero-3-phosphocholine + H+ + (9Z)-octadecenoate (RHEA:41321)
13. 1-acyl-sn-glycero-3-phospho-1D-myo-inositol + 1-hexadecanoyl-sn-glycero-3-phosphocholine => 1-acyl-2-hexadecanoyl-sn-glycero-3-phospho-1D-myo-inositol(1-) + choline alfoscerate (RHEA:41353)
14. 2 2-(5Z,8Z,11Z,14Z-eicosatetraenoyl)-sn-glycero-3-phosphocholine => 1,2-di-(5Z,8Z,11Z,14Z-eicosatetraenoyl)-sn-glycero-3-phosphocholine + choline alfoscerate (RHEA:40960)